Compound: Enniatin B4
KEGG compound C15757
Also called: Enniatin D

Properties:
Formula: C34H59N3O9
Exact mass: 653.4251
Mol weight: 653.847
Sequence: 0 Abu  1 Val  2 Val  3 Val  4 Val  5 Val
Type: NRP
Organism: Verticillium hemipterigenum BCC 1449

Classification:
Natural toxins > Fungal toxins > Mycotoxins > Others

Cross-references:
PubChem: 47205083
ChEBI: 64650
KNApSAcK: C00016733
NIKKAJI: J497.179E
